MNXR152103: D-ribose 5-phosphate,D-glyceraldehyde 3-phosphate pyridoxal 5'-phosphate-lyase

Reaction: alpha-D-ribofuranose 5-phosphate + D-glyceraldehyde 3-phosphate + NH4(+) = pyridoxal 5'-phosphate + 3 H(+) + phosphate + 4 H2O
Mass and charge balanced.
Compounds:
- alpha-D-ribofuranose 5-phosphate (MNXM1363910; chebi:18189), C5H11O8P, charge 0, SMILES O=P(O)(O)OC[C@H]1O[C@H](O)[C@H](O)[C@@H]1O
- D-glyceraldehyde 3-phosphate (MNXM1372045; chebi:59776), C3H5O6P, charge -2, SMILES O=C[C@H](O)COP(=O)([O-])[O-]
- NH4(+) (MNXM729302; chebi:28938), H4N, charge 1, SMILES [H][N+]([H])([H])[H]
- pyridoxal 5'-phosphate (MNXM161; chebi:597326), C8H8NO6P, charge -2, SMILES CC1=C(O)C(C=O)=C(COP(=O)([O-])[O-])C=N1
- H(+) (MNXM1; mnx:PROTON), H, charge 1, SMILES [H+]
- phosphate (MNXM9; chebi:43474), HO4P, charge -2, SMILES [H]OP(=O)([O-])[O-]
- H2O (WATER; mnx:WATER), H2O, charge 0, SMILES [H]O[H]
EC numbers: 4.3.3.6 (pyridoxal 5'-phosphate synthase (glutamine hydrolyzing))

The same reaction in each source database:
- KEGG R10088 (D-ribose 5-phosphate,D-glyceraldehyde 3-phosphate pyridoxal 5'-phosphate-lyase): D-Ribose 5-phosphate + D-Glyceraldehyde 3-phosphate + Ammonia <=> Pyridoxal phosphate + 4 H2O + Orthophosphate
- ModelSEED rxn23024 (pyridoxal 5'-phosphate synthase (glutamine hydrolyzing); D-ribose 5-phosphate,D-glyceraldehyde 3-phosphate pyridoxal 5'-phosphate-lyase; PdxST; RXN-12590.c): NH3 + ribose-5-phosphate + Glyceraldehyde3-phosphate = 4 H2O + Phosphate + Pyridoxal phosphate + H+
- ModelSEED rxn46487 (pyridoxal 5'-phosphate synthase (glutamine hydrolyzing)): ribose-5-phosphate + Glyceraldehyde3-phosphate + NH4+ = 4 H2O + Phosphate + Pyridoxal phosphate + H+
